Caption: Briefly, SCARB1 is responsible for the uptake of cholesterol into cells while SRD5A1 converts testosterone to 5-α-dihydrotestosterone (DHT), a more potent form of the male hormone. We propose that increases in the expression of these genes may lead to an overall increase in the production of androgens. It is also of interest that bile acid synthesis is linked to this same pathway, thereby suggesting that altered expression of these genes in ASD may lead to disturbances of bile acid synthesis in some tissues as well.
Paper: Gene Expression Profiling of Lymphoblasts from Autistic and Nonaffected Sib Pairs: Altered Pathways in Neuronal Development and Steroid Biosynthesis. Valerie W. Hu, et al. PLoS One. 2009;4(6):e5775. PMC2685981, F5
Pathway figure: Gene Expression Profiling of Lymphoblasts from Autistic and Nonaffected Sib Pairs: Altered Pathways in Neuronal Development and Steroid Biosynthesis
